Bordbar2011_TissueSpecific-Myocyte_MetablicNetwork (BioModels MODEL1111070002): Glycogen Metabolism
Organism: Homo sapiens
4 reactions and 12 genes.

- D-Glucose 1-phosphate + H+ + UTP <=> Diphosphate + UDPglucose in the cytoplasm. UTP-glucose-1-phosphate uridylyltransferase, encoded by NM_006759.3 or NM_001001521.1.
- UDPglucose => Glycogen C6H10O5 + H+ + UDP in the cytoplasm. glycogen synthase (UDPGlc), encoded by (NM_003918.1 and NM_021957.2) or (NM_001079855.1 and NM_021957.2) or (NM_004130.2 and NM_002103.3) or (NM_003918.1 and NM_002103.3) or (NM_001079855.1 and NM_002103.3) or (NM_004130.2 and NM_021957.2).
- Glycogen C6H10O5 + Phosphate => D-Glucose 1-phosphate in the cytoplasm. glycogen phosphorylase, encoded by NM_005609.1 or NM_002863.3 or NM_002862.3.
- D-Glucose 1-phosphate <=> D-Glucose 6-phosphate in the cytoplasm. phosphoglucomutase (EC 5.4.2.2, 5.4.2.5, 5.4.2.8), encoded by NM_002633.2 or NM_018290.2.

Genes: NM_006759.3, NM_001001521.1, NM_005609.1, NM_002863.3, NM_002862.3, NM_003918.1, NM_021957.2, NM_001079855.1, NM_004130.2, NM_002103.3, NM_002633.2, NM_018290.2